MNXR169075: reaction in the MetaNetX namespace

Reaction: N(6)-succinyl-L-lysyl-[protein] + NAD(+) + H2O = L-lysyl-[protein] + 2''-O-succinyl-ADP-D-ribose + nicotinamide
Not balanced or not checked.
Compounds:
- N(6)-succinyl-L-lysyl-[protein] (MNXM1090377; rheaG:11877)
- NAD(+) (MNXM8; chebi:57540), C21H26N7O14P2, charge -1, SMILES NC(=O)C1=CC=C[N+]([C@@H]2O[C@H](COP(=O)([O-])OP(=O)([O-])OC[C@H]3O[C@@H](N4C=NC5=C4N=CN=C5N)[C@H](O)[C@@H]3O)[C@@H](O)[C@H]2O)=C1
- H2O (WATER; mnx:WATER), H2O, charge 0, SMILES [H]O[H]
- L-lysyl-[protein] (MNXM1091310; rheaG:9752)
- 2''-O-succinyl-ADP-D-ribose (MNXM163137; chebi:87832), C19H24N5O17P2, charge -3, SMILES NC1=C2N=CN([C@@H]3O[C@H](COP(=O)([O-])OP(=O)([O-])OC[C@H]4OC(O)[C@H](OC(=O)CCC(=O)[O-])[C@@H]4O)[C@@H](O)[C@H]3O)C2=NC=N1
- nicotinamide (MNXM216; chebi:17154), C6H6N2O, charge 0, SMILES NC(=O)C1=CC=CN=C1

The same reaction in each source database:
- Rhea 47668: N(6)-succinyl-L-lysyl-[protein] + NAD(+) + H2O = 2''-O-succinyl-ADP-D-ribose + nicotinamide + L-lysyl-[protein]
